Organism: Homo sapiens
Type: enzyme
EC: 2.6.1.42
Location: Isoform B:Cytoplasm
General function: Involved in catalytic activity
Specific function: Catalyzes the first reaction in the catabolism of the essential branched chain amino acids leucine, isoleucine, and valine. May also function as a transporter of branched chain alpha-keto acids.
Domains: Aminotran_4 (PF01063)

## Reactions
reaction R01090 (experimental data)
reaction R02199 (experimental data)
reaction R01214 (experimental data)

## Associated metabolites
Pyridoxal 5'-phosphate; Oxoglutaric acid; L-Valine; L-Glutamic acid (PMID 17139284, 17016423); L-Leucine; L-Isoleucine (PMID 12670965); alpha-Ketoisovaleric acid (PMID 17139284, 17016423); 3-Methyl-2-oxovaleric acid; Famotidine; Ketoleucine

## Pathways
2-Oxocarboxylic acid metabolism (map01210); Pantothenate and CoA biosynthesis (map00770); Valine, leucine and isoleucine biosynthesis (map00290); Valine, leucine and isoleucine degradation (map00280)

## Gene Ontology
Biological process: branched-chain amino acid catabolic process; cellular nitrogen compound metabolic process; valine metabolic process; lactation; regulation of hormone levels; leucine biosynthetic process; isoleucine catabolic process; branched-chain amino acid biosynthetic process
Cellular component: mitochondrial matrix; nucleus
Function: catalytic activity; transferase activity, transferring nitrogenous groups; transferase activity; transaminase activity; branched-chain-amino-acid transaminase activity
Molecular function: L-leucine transaminase activity; L-isoleucine transaminase activity; branched-chain-amino-acid transaminase activity; L-valine transaminase activity
Process: metabolic process; cellular metabolic process; cellular amino acid and derivative metabolic process; cellular amino acid metabolic process; branched chain family amino acid metabolic process

## References
PMID 14702039, PMID 15489334, PMID 19608861, PMID 16141215, PMID 9165094, PMID 11170829, PMID 8702755, PMID 11264579, PMID 12269802, PMID 17050531

Protein: Branched-chain-amino-acid aminotransferase, mitochondrial (gene BCAT2, UniProt O15382, HMDBP00516, locus 19q13); also called BCAT(m), PP18, Placental protein 18